MNXR130456: carboxylesterase

Reaction: deltamethrin + H2O = cyanide + 3-phenoxybenzaldehyde + cis-Dibromochrysanthemic acid
Not balanced or not checked.
Compounds:
- deltamethrin (MNXM1104553; chebi:4388), C22H19Br2NO3, charge 0, SMILES CC1(C)[C@H](C(=O)O[C@H](C#N)C2=CC(OC3=CC=CC=C3)=CC=C2)[C@@H]1C=C(Br)Br
- H2O (WATER; mnx:WATER), H2O, charge 0, SMILES [H]O[H]
- cyanide (MNXM1107738; chebi:17514), CN, charge -1, SMILES [C-]#N
- 3-phenoxybenzaldehyde (MNXM164269; envipathM:d817c31c-d879-44c8-913d-2963d42f8203/compound/d94ed552-9090-4e9b-ae65-96a9f3b542a8), C13H10O2, charge 0, SMILES O=CC1=CC=CC(OC2=CC=CC=C2)=C1
- cis-Dibromochrysanthemic acid (MNXM167450; sabiorkM:26467)
EC numbers: 3.1.1.1 (carboxylesterase); 3.1.1.88 (pyrethroid hydrolase)

The same reaction in each source database:
- SABIO-RK 11376: H2O + Deltamethrin = Cyanide + 3-Phenoxybenzaldehyde + cis-Dibromochrysanthemic acid
